A compound

Properties:
Formula: C5H11NS5
Exact mass: 244.9495
Mol weight: 245.4725

The compound described above: 7-N,N-Dimethylamino-1,2,3,4,5-pentathiocyclooctane
KEGG compound C10917
Also called: PTCA

Cross-references:
PubChem: 13100
ChEBI: 2277
NIKKAJI: J658.265F
